Organism: Mus musculus

Ligands in cell-cell communication lists:
- Ghrl (Appetite-regulating hormone): listed by Baccin 2020, Cain 2020, ConnectomeDB2025, LIANA mouse consensus, NicheNet v1, Skelly 2018; inferred from the human pair; secreted ligand; curators' verdict: not expressed; PMID 16284174
- Gpnmb (Transmembrane glycoprotein NMB): listed by ConnectomeDB2025; PMID 39455836
- Zinc: listed by MEBOCOST; metabolite receptor

Receptor: Gpr39
Protein name: G protein-coupled receptor 39